MNXR168716: reaction in the MetaNetX namespace

Reaction: CTP (MNXM1103718) + H(+) (MNXM1) + 1-hexadecanoyl-2-(5Z,8Z,11Z,14Z-eicosatetraenoyl)-sn-glycero-3-phosphate (MNXM66487) = diphosphate (MNXM11) + 1-hexadecanoyl-2-(5Z,8Z,11Z,14Z-eicosatetraenoyl)-sn-glycero-3-cytidine-5'-diphosphate (MNXM1369803)
Mass and charge balanced.

The same reaction in each source database:
- Rhea 45652: 1-hexadecanoyl-2-(5Z,8Z,11Z,14Z-eicosatetraenoyl)-sn-glycero-3-phosphate + CTP + H(+) = 1-hexadecanoyl-2-(5Z,8Z,11Z,14Z-eicosatetraenoyl)-sn-glycero-3-cytidine-5'-diphosphate + diphosphate
